Organism: Paracoccidioides brasiliensis (strain Pb03)

Sub-pathway: chorismate from D-erythrose 4-phosphate and phosphoenolpyruvate
Step 2 of 7: Pentafunctional AROM polypeptide, gene PABG_02447, UniProt C0S433, EC 4.2.3.4, 2.5.1.19, 2.7.1.71, 4.2.1.10, 1.1.1.25
  7-phospho-2-dehydro-3-deoxy-D-arabino-heptonate = 3-dehydroquinate + phosphate [RHEA:21968]
  3-dehydroquinate = 3-dehydroshikimate + H2O [RHEA:21096]
  shikimate + NADP(+) = 3-dehydroshikimate + NADPH + H(+) [RHEA:17737]
  shikimate + ATP = 3-phosphoshikimate + ADP + H(+) [RHEA:13121]
  3-phosphoshikimate + phosphoenolpyruvate = 5-O-(1-carboxyvinyl)-3-phosphoshikimate + phosphate [RHEA:21256]
  Cofactors: Zn(2+)
  Location: Cytoplasm
  Function: The AROM polypeptide catalyzes 5 consecutive enzymatic reactions in prechorismate polyaromatic amino acid biosynthesis.
  Evidence for the pathway: by sequence model
Step 3 of 7: Pentafunctional AROM polypeptide, gene PABG_02447, UniProt C0S433, EC 4.2.3.4, 2.5.1.19, 2.7.1.71, 4.2.1.10, 1.1.1.25
  7-phospho-2-dehydro-3-deoxy-D-arabino-heptonate = 3-dehydroquinate + phosphate [RHEA:21968]
  3-dehydroquinate = 3-dehydroshikimate + H2O [RHEA:21096]
  shikimate + NADP(+) = 3-dehydroshikimate + NADPH + H(+) [RHEA:17737]
  shikimate + ATP = 3-phosphoshikimate + ADP + H(+) [RHEA:13121]
  3-phosphoshikimate + phosphoenolpyruvate = 5-O-(1-carboxyvinyl)-3-phosphoshikimate + phosphate [RHEA:21256]
  Cofactors: Zn(2+)
  Location: Cytoplasm
  Evidence for the pathway: by sequence model
Step 4 of 7: Pentafunctional AROM polypeptide, gene PABG_02447, UniProt C0S433, EC 4.2.3.4, 2.5.1.19, 2.7.1.71, 4.2.1.10, 1.1.1.25
  7-phospho-2-dehydro-3-deoxy-D-arabino-heptonate = 3-dehydroquinate + phosphate [RHEA:21968]
  3-dehydroquinate = 3-dehydroshikimate + H2O [RHEA:21096]
  shikimate + NADP(+) = 3-dehydroshikimate + NADPH + H(+) [RHEA:17737]
  shikimate + ATP = 3-phosphoshikimate + ADP + H(+) [RHEA:13121]
  3-phosphoshikimate + phosphoenolpyruvate = 5-O-(1-carboxyvinyl)-3-phosphoshikimate + phosphate [RHEA:21256]
  Cofactors: Zn(2+)
  Location: Cytoplasm
  Function: The AROM polypeptide catalyzes 5 consecutive enzymatic reactions in prechorismate polyaromatic amino acid biosynthesis.
  Evidence for the pathway: by sequence model
Step 5 of 7: Pentafunctional AROM polypeptide, gene PABG_02447, UniProt C0S433, EC 4.2.3.4, 2.5.1.19, 2.7.1.71, 4.2.1.10, 1.1.1.25
  7-phospho-2-dehydro-3-deoxy-D-arabino-heptonate = 3-dehydroquinate + phosphate [RHEA:21968]
  3-dehydroquinate = 3-dehydroshikimate + H2O [RHEA:21096]
  shikimate + NADP(+) = 3-dehydroshikimate + NADPH + H(+) [RHEA:17737]
  shikimate + ATP = 3-phosphoshikimate + ADP + H(+) [RHEA:13121]
  3-phosphoshikimate + phosphoenolpyruvate = 5-O-(1-carboxyvinyl)-3-phosphoshikimate + phosphate [RHEA:21256]
  Cofactors: Zn(2+)
  Location: Cytoplasm
  Evidence for the pathway: by sequence model
Step 6 of 7: Pentafunctional AROM polypeptide, gene PABG_02447, UniProt C0S433, EC 4.2.3.4, 2.5.1.19, 2.7.1.71, 4.2.1.10, 1.1.1.25
  7-phospho-2-dehydro-3-deoxy-D-arabino-heptonate = 3-dehydroquinate + phosphate [RHEA:21968]
  3-dehydroquinate = 3-dehydroshikimate + H2O [RHEA:21096]
  shikimate + NADP(+) = 3-dehydroshikimate + NADPH + H(+) [RHEA:17737]
  shikimate + ATP = 3-phosphoshikimate + ADP + H(+) [RHEA:13121]
  3-phosphoshikimate + phosphoenolpyruvate = 5-O-(1-carboxyvinyl)-3-phosphoshikimate + phosphate [RHEA:21256]
  Cofactors: Zn(2+)
  Location: Cytoplasm
  Evidence for the pathway: by sequence model

Pathway: chorismate biosynthesis (metabolic intermediate biosynthesis) in Paracoccidioides brasiliensis (strain Pb03).
